BATF2: pathway-derived functional interactions
Reactome functional interaction network. Organism: Homo sapiens.

BATF2 is acted on by [expression control] SRF, STAT1, STAT2.